EC 2.1.1.366: [histone H3]-N6,N6-dimethyl-lysine9 N-methyltransferase (BRENDA) (part 1 of 2)
Synonyms: ERG-associated protein with SET domain, ESET, KIAA0067, KMT1E, SETDB1
BRENDA pathways: carnitine metabolism
KEGG pathways: Lysine degradation

Protein:
- Mus musculus [Yahiro 2017, Cruz-Tapias 2019]
- set-25 (G5EEU2); Caenorhabditis elegans [Koryakov 2024]
- Setdb1 (O88974); Mus musculus [Hachiya 2016, Yang 2002, Price 2020, Liu 2017, Hirota 2018, Mochizuki 2018, Ogawa 2020, Orouji 2019, Kato 2018, Jiang 2017, Zeng 2019, Li 2023, Hu 2023, Rapone 2023, Ueshima 2022, Kazerani 2024]
- SETDB1 (Q15047); Homo sapiens [Wang 2003, Tachibana 2015, Basavapathruni 2016, Cao 2020, Fatima 2020, Singh 2020, Ogawa 2020, Orouji 2019, Lee 2020, Fritsch 2010, Prashanth 2024, de Groot 2024, Markouli 2021, Chandrasekaran 2024]

Natural substrates and products:
- S-adenosyl-L-methionine + a [histone H3]-N6,N6-dimethyl-L-lysine9 -> S-adenosyl-L-homocysteine + a [histone H3]-N6,N6,N6-trimethyl-L-lysine9; Homo sapiens, Mus musculus [Wang 2003, Hu 2023, Markouli 2021, Chandrasekaran 2024]

Substrates and products:
- ESET can specifically methylate histone H3 while inactive toward histone H2A, H2B and H4; Mus musculus [Yang 2002]
- H3K9 methylation by SETDB1 occurs in a distributive manner; Homo sapiens [Basavapathruni 2016]
- S-adenosyl-L-methionine + [histone H3 peptide 1-15]-L-lysine9 -> S-adenosyl-L-homocysteine + [histone H3 peptide 1-15]-N6-methyl-L-lysine9; Homo sapiens [Basavapathruni 2016]
- S-adenosyl-L-methionine + [histone H3 peptide 1-15]-N6,N6-dimethyl-L-lysine9 -> S-adenosyl-L-homocysteine + [histone H3 peptide 1-15]-N6,N6,N6-trimethyl-L-lysine9; Homo sapiens [Basavapathruni 2016]
- S-adenosyl-L-methionine + [histone H3 peptide 1-15]-N6-methyl-L-lysine9 -> S-adenosyl-L-homocysteine + [histone H3 peptide 1-15]-N6,N6-dimethyl-L-lysine9; Homo sapiens [Basavapathruni 2016]
- S-adenosyl-L-methionine + a [histone H3]-N6,N6-dimethyl-L-lysine9 -> S-adenosyl-L-homocysteine + a [histone H3]-N6,N6,N6-trimethyl-L-lysine9 (the presence of H3K14ac is required for SETDB1 recruitment via 3TD binding to H3K9me1/2/3-K14ac regions and establishment of H3K9me3); Homo sapiens [Chandrasekaran 2024]

Inhibitors (-):
- 1-[(3,4-dimethoxyphenyl)methyl]-4-[[2-(trifluoromethyl)-7H-pyrrolo[2,3-b]pyridin-7-yl]methyl]piperidin-4-ol (peptidecompetitive SETDB1 inhibitor, decreases SETDB1/ESET levels without changing the mRNA levels (FRET) and exerts noticeable inhibitory effects on H3K9 trimethylation. Induces neuronal cytotoxicity at 0.1 mM); Homo sapiens [Prashanth 2024]
- 1-methyl-5H-[1,2,4]triazolo[4,3-a][3,1]benzoxazine (SETDB1-TTD inhibitor, binds to the acetyl lysine (Kac) pocket of the SETDB1-TTD); Homo sapiens [Prashanth 2024]
- 2-([5-[4-(benzyloxy)phenyl]-1-methylpiperidin-3-yl]amino)-3-(prop-2-en-1-yl)-3,5-dihydro-4H-pyrrolo[3,2-d]pyrimidin-4-one (SETDB1-TTD inhibitor, inhibits the interaction of H3 peptide with the SETDB1-TTD); Homo sapiens [Prashanth 2024]
- 3,3-dimethyl-1-[(3S)-1,2,3,4-tetrahydroisoquinolin-3-yl]butan-1-one (SETDB1-TTD inhibitor, very weak binding in the aromatic cage of the dimethyl lysine (Kme2) pocket of the SETDB1-TTD); Homo sapiens [Prashanth 2024]
- 5-[(prop-2-en-1-yl)oxy]-2-(pyrrolidin-1-yl)quinoline (SETDB1 SET domain inhibitor, inhibits SETDB1 activity and H3K9me3 expression, and improves motor function and neuropathological symptoms with minimal toxicity in mouse HD models); Homo sapiens [Prashanth 2024]
- 7-chloro-2-[3-(dimethylamino)propyl]-1-(3-ethoxyphenyl)-1,2,3a,9a-tetrahydro[1]benzopyrano[2,3-c]pyrrole-3,9-dione (peptidecompetitive SETDB1 inhibitor, decreases H3K9me3 levels and shows neuronal effects without cytotoxicity); Homo sapiens [Prashanth 2024]
- ATF7IP (SETDB1 partner protein. SETDB1 and the SETDB1:ATF7IP complex efficiently catalyze both monomethylation and dimethylation of H3K9 peptide substrates. The activity of the binary complex is 4fold lower than SETDB1 alone); Homo sapiens [Basavapathruni 2016]
- N-[(furan-2-yl)methyl]-1-[(3S)-1,2,3,4-tetrahydroisoquinoline-3-carbonyl]piperidine-4-carboxamide (SETDB1-TTD inhibitor, binds in the aromatic cage); Homo sapiens [Prashanth 2024]
- N-[2-(diethylamino)ethyl]-2-([5,7-dimethyl-6-[(2-methylphenyl)methyl][1,2,4]triazolo[1,5-a]pyrimidin-2-yl]sulfanyl)acetamide (competitive SETDB1 inhibitor, decreases H3K9me3 levels and shows neuronal effects without cytotoxicity); Homo sapiens [Prashanth 2024]
- N-[[1,1'-bi(cyclohexan)]-4-yl]-6-methoxy-7-[3-(piperidin-1-yl)propoxy]-2-[4-(propan-2-yl)-1,4-diazepan-1-yl]quinazolin-4-amine (competitive inhibition, the inhibitor docks in the Tudor domain); Homo sapiens [Prashanth 2024]
- N-[[2-(3,5-dimethyl-4H-1,2,4-triazol-4-yl)cyclohexyl]methyl]acetamide (SETDB1-TTD inhibitor, binds in the aromatic cage of the Kac pocket of the SETDB1-TTD. It displayed weak binding by SPR and ITC); Homo sapiens [Prashanth 2024]
- N2-(3'-[[4-(4-butylpiperazin-1-yl)pyridine-2-carbonyl]amino][1,1'-biphenyl]-4-carbonyl)-6-pyrrolidin-1-yl-L-norleucinamide (SETDB1-TTD inhibitor, shows competitive inhibition and docked between the Tudor 2 and 3); Homo sapiens [Prashanth 2024]
- N2-(3'-[[4-(4-butylpiperazin-1-yl)pyridine-2-carbonyl]amino][1,1'-biphenyl]-4-carbonyl)-N6,N6-dimethyl-L-lysinamide (SETDB1-TTD inhibitor, shows competitive inhibition and docks between the Tudor 2 and 3 domains); Homo sapiens [Prashanth 2024]
- N2-(3'-[[4-(4-methylpiperazin-1-yl)pyridine-2-carbonyl]amino][1,1'-biphenyl]-4-carbonyl)-6-pyrrolidin-1-yl-L-norleucinamide (SETDB1-TTD inhibitor, shows competitive inhibition and docks between the Tudor 2 and 3 domains); Homo sapiens [Prashanth 2024]
- N2-[3'-[(4-[4-[3-(dimethylamino)propyl]piperazin-1-yl]pyridine-2-carbonyl)amino][1,1'-biphenyl]-4-carbonyl]-6-pyrrolidin-1-yl-L-norleucinamide (SETDB1-TTD inhibitor, shows competitive inhibition and docks between the Tudor 2 and 3 domains); Homo sapiens [Prashanth 2024]
- N2-[3'-[(4-[4-[3-(dimethylamino)propyl]piperazin-1-yl]pyridine-2-carbonyl)amino][1,1'-biphenyl]-4-carbonyl]-N6,N6-dimethyl-L-lysinamide (SETDB1-TTD inhibitor, shows competitive inhibition and docks between the Tudor 2 and 3 domains); Homo sapiens [Prashanth 2024]
- N4-[6-(dimethylamino)hexyl]-N2-[5-(dimethylamino)pentyl]-6,7-dimethoxyquinazoline-2,4-diamine (SETDB1-TTD inhibitor, shows competitive inhibition and docks between the Tudor 2 and 3 domains); Homo sapiens [Prashanth 2024]
- N6,N6-dimethyl-L-lysyl-L-serylthreonyl-N-([4-[2-(acetamidomethyl)cyclohexyl]-4H-1,2,4-triazol-3-yl]methyl)glycinamide; Homo sapiens [Prashanth 2024]

IC50:
- 0.0008 mM for N2-[3'-[(4-[4-[3-(dimethylamino)propyl]piperazin-1-yl]pyridine-2-carbonyl)amino][1,1'-biphenyl]-4-carbonyl]-6-pyrrolidin-1-yl-L-norleucinamide (pH and temperature not specified in the publication); Homo sapiens [Prashanth 2024]
- 0.0012 mM for N2-[3'-[(4-[4-[3-(dimethylamino)propyl]piperazin-1-yl]pyridine-2-carbonyl)amino][1,1'-biphenyl]-4-carbonyl]-N6,N6-dimethyl-L-lysinamide (pH and temperature not specified in the publication); Homo sapiens [Prashanth 2024]
- 0.0023 mM for N-[[1,1'-bi(cyclohexan)]-4-yl]-6-methoxy-7-[3-(piperidin-1-yl)propoxy]-2-[4-(propan-2-yl)-1,4-diazepan-1-yl]quinazolin-4-amine (pH and temperature not specified in the publication); Homo sapiens [Prashanth 2024]
- 0.0031 mM for N2-(3'-[[4-(4-butylpiperazin-1-yl)pyridine-2-carbonyl]amino][1,1'-biphenyl]-4-carbonyl)-N6,N6-dimethyl-L-lysinamide (pH and temperature not specified in the publication); Homo sapiens [Prashanth 2024]
- 0.0032 mM for N2-(3'-[[4-(4-butylpiperazin-1-yl)pyridine-2-carbonyl]amino][1,1'-biphenyl]-4-carbonyl)-6-pyrrolidin-1-yl-L-norleucinamide (pH and temperature not specified in the publication); Homo sapiens [Prashanth 2024]
- 0.0034 mM for N4-[6-(dimethylamino)hexyl]-N2-[5-(dimethylamino)pentyl]-6,7-dimethoxyquinazoline-2,4-diamine (pH and temperature not specified in the publication); Homo sapiens [Prashanth 2024]
- 0.0035 mM for N2-(3'-[[4-(4-methylpiperazin-1-yl)pyridine-2-carbonyl]amino][1,1'-biphenyl]-4-carbonyl)-6-pyrrolidin-1-yl-L-norleucinamide (pH and temperature not specified in the publication); Homo sapiens [Prashanth 2024]

KM:
- 0.39 mM for [histone H3 peptide 1-15]-N6,N6-dimethyl-L-lysine9 (SETDB1:ATF7IP complex, pH 7.6, 23°C); Homo sapiens [Basavapathruni 2016]
- 0.43 mM for [histone H3 peptide 1-15]-N6,N6-dimethyl-L-lysine9 (pH 7.6, 23°C); Homo sapiens [Basavapathruni 2016]
- 0.52 mM for S-adenosyl-L-methionine (substrate [histone H3 peptide 1-15]-N6,N6-dimethyl-L-lysine9, SETDB1:ATF7IP complex, pH 7.6, 23°C); Homo sapiens [Basavapathruni 2016]
- 0.66 mM for S-adenosyl-L-methionine (substrate [histone H3 peptide 1-15]-N6,N6-dimethyl-L-lysine9, pH 7.6, 23°C); Homo sapiens [Basavapathruni 2016]

kcat:
- 0.005 s-1 for [histone H3 peptide 1-15]-N6,N6-dimethyl-L-lysine9 (SETDB1:ATF7IP complex, pH 7.6, 23°C); Homo sapiens [Basavapathruni 2016]
- 0.013 s-1 for S-adenosyl-L-methionine (substrate [histone H3 peptide 1-15]-N6,N6-dimethyl-L-lysine9, SETDB1:ATF7IP complex, pH 7.6, 23°C); Homo sapiens [Basavapathruni 2016]
- 0.038 s-1 for [histone H3 peptide 1-15]-N6,N6-dimethyl-L-lysine9 (pH 7.6, 23°C); Homo sapiens [Basavapathruni 2016]
- 0.065 s-1 for S-adenosyl-L-methionine (substrate [histone H3 peptide 1-15]-N6,N6-dimethyl-L-lysine9, pH 7.6, 23°C); Homo sapiens [Basavapathruni 2016]

kcat/KM:
- 0.013 mM-1 s-1 for [histone H3 peptide 1-15]-N6,N6-dimethyl-L-lysine9 (SETDB1:ATF7IP complex, pH 7.6, 23°C); Homo sapiens [Basavapathruni 2016]
- 0.026 mM-1 s-1 for S-adenosyl-L-methionine (substrate [histone H3 peptide 1-15]-N6,N6-dimethyl-L-lysine9, SETDB1:ATF7IP complex, pH 7.6, 23°C); Homo sapiens [Basavapathruni 2016]
- 0.089 mM-1 s-1 for [histone H3 peptide 1-15]-N6,N6-dimethyl-L-lysine9 (pH 7.6, 23°C); Homo sapiens [Basavapathruni 2016]
- 0.098 mM-1 s-1 for S-adenosyl-L-methionine (substrate [histone H3 peptide 1-15]-N6,N6-dimethyl-L-lysine9, pH 7.6, 23°C); Homo sapiens [Basavapathruni 2016]

Function:
- SETDB1 exists in three isoforms, with isoform 1 being considered as the canonical sequence, including all the necessary domains for full enzyme activity. Isoform 2 contains the same domains as isoform 1. Isoform 2 is produced by alternate splicing of an in-frame splice site which is present in the 3' coding region, resulting in C-terminal truncation in the post-SET domain, thus producing a shorter protein form. Isoform 3 lacks all the domains of the C-terminus that are required for enzyme activity; Homo sapiens [Markouli 2021]
- drug target (downregulating SETDB1 is an attractive therapeutic option in AKT-driven cancer and for enhancing the immunotherapeutic response); Homo sapiens [Prashanth 2024]
- malfunction (aberrant SETDB1 activity is linked to disease onset, including nervous, cardiovascular and gastrointestinal system disorders, as well as numerous inherited genetic syndromes. SETDB1 is most significantly involved in tumorigenesis by repressing tumor suppressor genes after establishing the H3K9me3 mark. SETDB1 activity results in higher aggressiveness and worse cancer prognosis and has therefore been regarded as an oncogene); Homo sapiens [Markouli 2021]
- malfunction (aberrant SETDB1 expression, and its oncogenic role is evident in many cancers. Amplified SETDB1 is associated with enhanced tumorigenesis and poor prognosis in a wide variety of cancers. This increased oncogenic effect is probably due to a SETDB1 methylation-associated suppressive effect on various tumor suppressors, AKT hyperactivation, and increased mutant p53 stability. SETDB1 overexpression shows a significant negative correlation with immunomodulatory outcomes through tumor immune evasion and IFN-I pathway repression); Homo sapiens [Prashanth 2024]
- metabolism (CBX7 inhibition reduces H3K9 methylation levels. CBX7 inhibitors abolish the interaction between CBX7 and H3K9 methyltransferases and block both CBX7-and H3K9 methyltransferase-mediated gene repression); Homo sapiens [de Groot 2024]
- physiological function (ATFa-associated factor mAM stimulates ESET enzymatic activity by increasing the Vmax and decreasing the Km. mAM facilitates the ESET-dependent conversion of dimethyl H3-K9 to the trimethyl state both in vitro and in vivo. mAM enhances ESET-mediated transcriptional repression in a SAM-dependent manner, and this repression correlates with histone H3-K9 trimethylation at the promoter); Homo sapiens [Wang 2003]
- physiological function (ESET interacts with transcription factor EST); Mus musculus [Yang 2002]
- physiological function (H3K9 methylation reader M-phase phosphoprotein 8 (MPP8) interacts physically and functionally with SETDB1 in embryonic stem cells. MPP8 and SETDB1 coregulate a significant number of common genomic targets, especially the DNA satellite repeats); Mus musculus [Cruz-Tapias 2019]
- physiological function (SETDB1 has a central role in normal physiology and nervous system development, having been implicated in the regulation of cell cycle progression, inactivation of the X chromosome, immune cells function, expression of retroelements and formation of promyelocytic leukemia nuclear bodies. SETDB1 has been frequently deregulated in carcinogenesis, being implicated in the pathogenesis of gliomas, melanomas, as well as in lung, breast, gastrointestinal and ovarian tumors, where it mainly exerts an oncogenic role); Homo sapiens [Markouli 2021]
- physiological function (SETDB1 is an epigenetic regulator of primordial germ cell fate determination. SETDB1-deficient embryos exhibit drastic reduction of nascent primordial germ cells. Dppa2, Otx2 and Utf1 are derepressed whereas mesoderm development-related genes, including BMP4 signaling-related genes, are downregulated by SETDB1 knockdown during primordial germ cell-like cell induction. Binding of SETDB1 is observed at the flanking regions of Dppa2, Otx2 and Utf1 in cell aggregates containing primordial germ cell-like cell induction, and trimethylation of lysine 9 of histone H3 is reduced by SETDB1 knockdown at those regions); Mus musculus [Mochizuki 2018]
- physiological function (SETDB1 is the bridge linking the DNA damage response to meiotic silencing in male mice. At the onset of silencing, X chromosome H3K9 trimethylation enrichment is downstream of DNA damage response factors. Without SETDB1, the X chromosome accrues DNA damage response proteins but not H3K9me3, so sex chromosome remodeling and silencing fail, causing germ cell apoptosis. Setdb1 deletion causes midpachytene apoptosis. SETDB1 is required for epigenetic remodeling of the XY pair, for condensation of the XY pair and for XY silencing at pachynema); Mus musculus [Hirota 2018]
- physiological function (SETDB1 methylation regulates H3K9me3 in the OTX2 promoter region and inhibits the expression of OTX2. SETDB1 expression is downregulated in osteoporotic femoral tissues and is involved in osteogenic differentiation. Upregulation of SETDB1 promotes osteogenic differentiation by inhibiting OTX2 and activating the BMP-Smad and Wnt/beta-catenin pathways in osteoporosis); Mus musculus [Hu 2023]
- physiological function (SETDB1 regulates the PTEN/AKT/FOXO1 pathway to inhibit spermatogonial stem cell apoptosis. SETDB1 interacts and coordinates with AKT to regulate FOXO1 activity and expression of the downstream target genes Bim and Puma. Among the SETDB1-bound genes, the H3K9me3 levels on the promoter regions of Bim and Pten decrease in the SETDB1-knock down group. The H3K9me3 status on promoters of Bax and Puma remains unchanged); Mus musculus [Liu 2017]
- physiological function (SETDB1 regulates the development of cortical Htr3a-positive interneurons and mood behaviors); Mus musculus [Li 2023]
- physiological function (SETDB1 strengthens non-small cell lung cancer cell migratory and invasive abilities by promoting invadopodia formation and extracellular matrix degradation. At the molecular level, SETDB1 suppresses the expression of FOXA2, a crucial tumor and metastasis suppressor via coordinated epigenetic mechanisms. SETDB1 not only catalyzes histone H3K9 methylation on FOXA2 genomic locus, but also recruits DNMT3A to regulate DNA methylation on CpG island. Setdb1 is essential for malignant progression and metastasis of murine lung adenocarcinoma); Mus musculus [Ueshima 2022]
- physiological function (Setdb1 has a constant role in endogenous retrovirus silencing. Distinctive sets of endogenous retroviruses are reactivated in different types of Setdb1-deficient somatic cells, including the VL30-class of endogenous retroviruses in mouse embryonic fibroblasts. A viral defense response is induced in immortalized Setdb1 knock-out embryonic fibroblasts); Mus musculus [Kato 2018]
- physiological function (Setdb1 in macrophages potently suppresses Toll-like receptor TLR4-mediated expression of proinflammatory cytokines including interleukin-6 through its methyltransferase activity. Setdb1-deficiency decreases the basal H3K9 methylation levels and augments TLR4-mediated NF-kappaB recruitment on the proximal promoter region of interleukin-6, thereby accelerating interleukin-6 promoter activity. Macrophage-specific Setdb1-knockout mice exhibit higher serum interleukin-6 concentrations in response to lipopolysaccharide challenge and are more susceptible to endotoxin shock than wild-type mice); Mus musculus [Hachiya 2016]
- physiological function (bivalend combinantion, dually marked histones H3K9me3/H3K14ac modification in the liver, is significantly decreased in old hepatocytes. A correlation between H3K9me3/H3K14ac bulk bivalent genomic regions and dually marked single nucleosomes is suggested. Histone H3K9 deacetylase Hdac3, as well as H3K9 methyltransferase Setdb1, found in complex Kap1, occupy both bulk and single nucleosome bivalent regions in both young and old livers, correlating to presence of H3K9me3. Expression of genes associated with bivalent regions in young liver, including those regulating cholesterol secretion and triglyceride synthesis, is upregulated in old liver once the bivalency is lost); Mus musculus [Price 2020]
- physiological function (deletion of Setdb1 in Meckel's cartilage tissue leads to its enlargement. Chondrocytes from the Meckel's cartilage of Setdb1 conditional KO mice show increased size. At embryonic days 16.5 and 18.5, part of the perichondrium is disrupted and mineralization is observed in the Meckel's cartilage. Inhibition of Setdb1 causes increased proliferation in chondrocytes in the Meckel's cartilage as well as in siRNA-treated ATDC5 cells. Decreased expression of chondrogenic genes, such as Sox9, Mmp13, Collagen II, and Aggrecan, is observed as a result of Setdb1 inhibition in ATDC5 cells. SMAD-dependent BMP signaling is significantly increased by the loss of Setdb1 in both the Meckel's cartilage of Setdb1 conditional KO mice and siRNA-treated ATDC5 cells); Mus musculus [Yahiro 2017]
- physiological function (deletion of the catalytic domain of either histone methyltransferases EHMT2 or SETDB1 in growing oocytes leads to significant reduction of global H3K9me2 or H3K9me3 levels, respectively, in the maternal pronucleus. The asymmetry of global 5-methylcytosine (5mC) oxidation is significantly reduced in the zygotes that carry maternal mutation of either the Ehmt2 or Setdb1 genes. The levels of 5-hydroxymethylcytosine, 5-formylcytosine, and 5-carboxylcytosine increase, and 5mC levels decrease in the mutant maternal pronuclei. H3K9me3-rich rings around the nucleolar-like bodies retain 5mC in the maternal mutant zygotes. The maternal pronuclei expand in size in the mutant zygotes and contain a significantly increased number of nucleolar-like bodies compared with normal zygotes); Mus musculus [Zeng 2019]
- physiological function (embryonic stem cells exhibit high expression of the ubiquitin-conjugating enzyme UBE2K. Loss of UBE2K upregulates the trimethyltransferase SETDB1, resulting in H3K9 trimethylation and repression of neurogenic genes during differentiation); Homo sapiens [Fatima 2020]
- physiological function (histone H3K9 methyltransferases G9a/KMT1C, GLP/KMT1D, SETDB1/KMT1E, and Suv39h1/KMT1A, coexist in the same megacomplex. In Suv39h or G9a null cells, the remaining histone H3K9 methyltransferases are destabilized at the protein level, indicating. The four enzymes are recruited to major satellite repeats, a known Suv39h1 genomic target, but also to multiple G9a target genes. The four H3K9 histone H3K9 methyltransferases display a functional cooperation in the regulation of known G9a target genes); Homo sapiens [Fritsch 2010]
- physiological function (histone methyltransferase SETDB1 safeguards mouse fetal hematopoiesis by suppressing activation of cryptic enhancers maintaining the proper balance and differentiation of mouse fetal liver hematopoietic stem and progenitor cells); Mus musculus [Kazerani 2024]
- physiological function (microRNA, miR-152-3p is involved in the regulation of SETDB1 protein levels and plays a positive regulatory role for SETDB1 expression. Inhibition of miR-152-3p results in a robust reduction in SETDB1 protein levels, though SETDB1 mRNA levels are unaffected. This is accompanied by a blockade of the biochemical pathway proceeding from H3K9me2 to H3K9me3. H3K9me2 accumulates in cells treated with an anti-miR that targets miR-152-3p. The action of a miR-152-3p mimic increases flux of the reaction leading to H3K9me3); Homo sapiens [Singh 2020]
- physiological function (the SETDB1 repressor complex, which involves multiple KRAB zinc finger proteins, shields neuronal genomes from excess CTCF binding and is critically required for structural maintenance of cPcdh topologically associated domain. Neuronal ablation of Setdb1 leads to locus-specific disintegration of megabase-scale chromosomal conformations. The cPcdh topologically associated domain in neurons from mutant mice shows abnormal accumulation of the transcriptional regulator and three-dimensional genome organizer CTCF at cryptic binding sites, in conjunction with DNA cytosine hypomethylation, histone hyperacetylation and upregulated expression. Genes encoding stochastically expressed protocadherins are transcribed by increased numbers of cortical neurons. SETDB1-dependent loop formations bypass 0.2-1 Mb of linear genome and radiate from the cPcdh topologically associated domain fringes toward cis-regulatory sequences within the cPcdh locus); Mus musculus [Jiang 2017]
- physiological function (the cytoplasmic fraction of the histone lysine methyltransferase Setdb1 is essential for survival of embryonic stem cells. Setdb1 interacts with many RNA-binding proteins and translation regulators such as Trim71. Setdb1 is required for Trim71 complex integrity cSetdb1 regulates the abundance of specific mRNAs, of which Trim71 and hnRNPc targets); Mus musculus [Rapone 2023]
- physiological function (the enzyme is involved in heterochromatin formation and silencing of repeat elements); Homo sapiens [Chandrasekaran 2024]
- physiological function (the enzyme is involved in various regulatory processes such as cell proliferation, progression, migration, survival, and apoptosis. The enzyme is an important epigenetic regulator catalyzing histone H3 lysine 9 (H3K9) methylation, specifically di-/tri-methylation. This regulation promotes gene silencing through heterochromatin formation. SETDB1 altered lymphocyte and cytokine expression, disrupts the IFN-I response, promotes TAM recruitment, induces ERV silencing, and facilitates tumor immune escape); Homo sapiens [Prashanth 2024]

References:
[Hachiya 2016] Hachiya, R.; Shiihashi, T.; Shirakawa, I.; Iwasaki, Y.; Matsumura, Y.; Oishi, Y.; Nakayama, Y.; Miyamoto, Y.; Manabe, I.; Ochi, K.; Tanaka, M.; Goda, N.; Sakai, J.; Suganami, T.; Ogawa, Y. The H3K9 methyltransferase Setdb1 regulates TLR4-mediated inflammatory responses in macrophages (2016), Sci. Rep., 6, 28845 .
[Wang 2003] Wang, H.; An, W.; Cao, R.; Xia, L.; Erdjument-Bromage, H.; Chatton, B.; Tempst, P.; Roeder, R.G.; Zhang, L. mAM facilitates conversion by ESET of dimethyl to trimethyl lysine 9 of histone H3 to cause transcriptional repression (2003), Mol. Cell, 12, 475-487 .
[Yang 2002] Yang, L.; Xia, L.; Wu, D.Y.; Wang, H.; Chansky, H.A.; Schubach, W.H.; Hickstein, D.D.; Zhang, Y. Molecular cloning of ESET, a novel histone H3-specific methyltransferase that interacts with ERG transcription factor (2002), Oncogene, 21, 148-152 .
[Price 2020] Price, A.J.; Manjegowda, M.C.; Kain, J.; Anandh, S.; Bochkis, I.M. Hdac3, Setdb1, and Kap1 mark H3K9me3/H3K14ac bivalent regions in young and aged liver (2020), Aging Cell, 19, e13092 .
[Tachibana 2015] Tachibana, K.; Gotoh, E.; Kawamata, N.; Ishimoto, K.; Uchihara, Y.; Iwanari, H.; Sugiyama, A.; Kawamura, T.; Mochizuki, Y.; Tanaka, T.; Sakai, J.; Hamakubo, T.; Kodama, T.; Doi, T. Analysis of the subcellular localization of the human histone methyltransferase SETDB1 (2015), Biochem. Biophys. Res. Commun., 465, 725-731.
[Yahiro 2017] Yahiro, K.; Higashihori, N.; Moriyama, K. Histone methyltransferase Setdb1 is indispensable for Meckels cartilage development (2017), Biochem. Biophys. Res. Commun., 482, 883-888 .
[Basavapathruni 2016] Basavapathruni, A.; Gureasko, J.; Porter Scott, M.; Hermans, W.; Godbole, A.; Leland, P.A.; Boriack-Sjodin, P.A.; Wigle, T.J.; Copeland, R.A.; Riera, T.V. Characterization of the enzymatic activity of SETDB1 and its 1 1 complex with ATF7IP (2016), Biochemistry, 55, 1645-1651 .
[Liu 2017] Liu, T.; Chen, X.; Li, T.; Li, X.; Lyu, Y.; Fan, X.; Zhang, P.; Zeng, W. Histone methyltransferase SETDB1 maintains survival of mouse spermatogonial stem/progenitor cells via PTEN/AKT/FOXO1 pathway (2017), Biochim. Biophys. Acta, 1860, 1094-1102.
[Cao 2020] Cao, N.; Yu, Y.; Zhu, H.; Chen, M.; Chen, P.; Zhuo, M.; Mao, Y.; Li, L.; Zhao, Q.; Wu, M.; Ye, M. SETDB1 promotes the progression of colorectal cancer via epigenetically silencing p21 expression (2020), Cell Death Dis., 11, 351 .
[Fatima 2020] Fatima, A.; Irmak, D.; Noormohammadi, A.; Rinschen, M.M.; Das, A.; Leidecker, O.; Schindler, C.; Sanchez-Gaya, V.; Wagle, P.; Pokrzywa, W.; Hoppe, T.; Rada-Iglesias, A.; Vilchez, D. The ubiquitin-conjugating enzyme UBE2K determines neurogenic potential through histone H3 in human embryonic stem cells (2020), Commun. Biol., 3, 262 .
[Hirota 2018] Hirota, T.; Blakeley, P.; Sangrithi, M.N.; Mahadevaiah, S.K.; Encheva, V.; Snijders, A.P.; ElInati, E.; Ojarikre, O.A.; de Rooij, D.G.; Niakan, K.K.; Turner, J.M.A. SETDB1 links the meiotic DNA damage response to sex chromosome silencing in mice (2018), Dev. Cell, 47, 645-659.e6.
[Mochizuki 2018] Mochizuki, K.; Tando, Y.; Sekinaka, T.; Otsuka, K.; Hayashi, Y.; Kobayashi, H.; Kamio, A.; Ito-Matsuoka, Y.; Takehara, A.; Kono, T.; Osumi, N.; Matsui, Y. SETDB1 is essential for mouse primordial germ cell fate determination by ensuring BMP signaling (2018), Development, 145, dev164160 .
[Singh 2020] Singh, S.K.; Bahal, R.; Rasmussen, T.P. Evidence that miR-152-3p is a positive regulator of SETDB1-mediated H3K9 histone methylation and serves as a toggle between histone and DNA methylation (2020), Exp. Cell Res., 395, 112216 .
[Ogawa 2020] Ogawa, S.; Fukuda, A.; Matsumoto, Y.; Hanyu, Y.; Sono, M.; Fukunaga, Y.; Masuda, T.; Araki, O.; Nagao, M.; Yoshikawa, T.; Goto, N.; Hiramatsu, Y.; Tsuda, M.; Maruno, T.; Nakanishi, Y.; Hussein, M.S.; Tsuruyama, T.; Takaori, K.; Uemoto, S.; Seno, H. SETDB1 inhibits p53-mediated apoptosis and is required for formation of pancreatic ductal adenocarcinomas in mice (2020), Gastroenterology, 159, 682-696.e13.
[Cruz-Tapias 2019] Cruz-Tapias, P.; Robin, P.; Pontis, J.; Del Maestro, L.; Ait-Si-Ali, S. The H3K9 methylation writer SETDB1 and its reader MPP8 cooperate to silence satellite DNA repeats in mouse embryonic stem cells (2019), Genes (Basel), 10, 750 .
[Orouji 2019] Orouji, E.; Federico, A.; Larribere, L.; Novak, D.; Lipka, D.B.; Assenov, Y.; Sachindra, S.; Hueser, L.; Granados, K.; Gebhardt, C.; Plass, C.; Umansky, V.; Utikal, J. Histone methyltransferase SETDB1 contributes to melanoma tumorigenesis and serves as a new potential therapeutic target (2019), Int. J. Cancer, 145, 3462-3477.
[Lee 2020] Lee, S.; Lee, C.; Hwang, C.Y.; Kim, D.; Han, Y.; Hong, S.N.; Kim, S.H.; Cho, K.H. Network inference analysis identifies SETDB1 as a key regulator for reverting colorectal cancer cells into differentiated normal-like cells (2020), Mol. Cancer Res., 18, 118-129 .
[Fritsch 2010] Fritsch, L.; Robin, P.; Mathieu, J.R.; Souidi, M.; Hinaux, H.; Rougeulle, C.; Harel-Bellan, A.; Ameyar-Zazoua, M.; Ait-Si-Ali, S. A subset of the histone H3 lysine 9 methyltransferases Suv39h1, G9a, GLP, and SETDB1 participate in a multimeric complex (2010), Mol. Cell, 37, 46-56 .
[Kato 2018] Kato, M.; Takemoto, K.; Shinkai, Y. A somatic role for the histone methyltransferase Setdb1 in endogenous retrovirus silencing (2018), Nat. Commun., 9, 1683 .
[Jiang 2017] Jiang, Y.; Loh, Y.E.; Rajarajan, P.; Hirayama, T.; Liao, W.; Kassim, B.S.; Javidfar, B.; Hartley, B.J.; Kleofas, L.; Park, R.B.; Labonte, B.; Ho, S.M.; Chandrasekaran, S.; Do, C.; Ramirez, B.R.; Peter, C.J.; C W, J.T.; Safaie, B.M.; Morishita, H.; Roussos, P.; Nestler, E.J.; Schaefer, A.; Tycko, B.; Brennand, K. The methyltransferase SETDB1 regulates a large neuron-specific topological chromatin domain (2017), Nat. Genet., 49, 1239-1250 .
[Zeng 2019] Zeng, T.; Han, L.; Pierce, N.; Pfeifer, G.; Szabo, P. EHMT2 and SETDB1 protect the maternal pronucleus from 5mC oxidation (2019), Proc. Natl. Acad. Sci. USA, 166, 10834-10841.
[Koryakov 2024] Koryakov, D.E. Diversity and functional specialization of H3K9-specific histone methyltransferases (2024), Bioessays, 46, e2300163.
[Li 2023] Li, J.; Zheng, S.; Dong, Y.; Xu, H.; Zhu, Y.; Weng, J.; Sun, D.; Wang, S.; Xiao, L.; Jiang, Y. Histone methyltransferase SETDB1 regulates the development of cortical Htr3a-positive interneurons and mood behaviors (2023), Biol. Psychiatry, 93, 279-290.
[Prashanth 2024] Prashanth, S.; Radha Maniswami, R.; Rajajeyabalachandran, G.; Jegatheesan, S.K. SETDB1, an H3K9-specific methyltransferase An attractive epigenetic target to combat cancer (2024), Drug Discov. Today, 29, 103982.
[de Groot 2024] de Groot, A.P.; Nguyen, H.; Pouw, J.S.; Weersing, E.; Dethmers-Ausema, A.; de Haan, G. CBX7 inhibitors affect H3K9 methyltransferase-regulated gene repression in leukemic cells (2024), Exp. Hematol., 142, 104691.
[Hu 2023] Hu, L.; Cheng, Z.; Wu, L.; Luo, L.; Pan, P.; Li, S.; Jia, Q.; Yang, N.; Xu, B. Histone methyltransferase SETDB1 promotes osteogenic differentiation in osteoporosis by activating OTX2-mediated BMP-Smad and Wnt/beta-catenin pathways (2023), Hum. Cell, 36, 1373-1388.
[Rapone 2023] Rapone, R.; Del Maestro, L.; Bouyioukos, C.; Albini, S.; Cruz-Tapias, P.; Joliot, V.; Cosson, B.; Ait-Si-Ali, S. The cytoplasmic fraction of the histone lysine methyltransferase Setdb1 is essential for embryonic stem cells (2023), iScience, 26, 107386.
[Markouli 2021] Markouli, M.; Strepkos, D.; Piperi, C. Structure, activity and function of the SETDB1 protein methyltransferase (2021), Life, 11, 817.
[Chandrasekaran 2024] Chandrasekaran, T.T.; Choudalakis, M.; Bröhm, A.; Weirich, S.; Kouroukli, A.G.; Ammerpohl, O.; Rathert, P.; Bashtrykov, P.; Jeltsch, A. SETDB1 activity is globally directed by H3K14 acetylation via its triple tudor domain (2024), Nucleic Acids Res., 52, 13690-13705.
[Ueshima 2022] Ueshima, S.; Fang, J. Histone H3K9 methyltransferase SETDB1 augments invadopodia formation to promote tumor metastasis (2022), Oncogene, 41, 3370-3380.
[Kazerani 2024] Kazerani, M.; Cernilogar, F.; Pasquarella, A.; Hinterberger, M.; Nuber, A; Klein, L.; Schotta, G. Histone methyltransferase SETDB1 safeguards mouse fetal hematopoiesis by suppressing activation of cryptic enhancers (2024), Proc. Natl. Acad. Sci. USA, 121, e2409656121.